Target: TOP2B
Organism: Homo sapiens
Identifier: Q02880
Protein name: DNA topoisomerase 2-beta

Regulation collected from pathway and interaction resources:
ATM (Serine-protein kinase ATM) inhibits TOP2B [PhosphoSite, SIGNOR, SPIKE; PMID 32015321, 17525332]
BTRC+CUL1+SKP1 complex inhibits TOP2B [SIGNOR; PMID 32015321]
CSNK1D (Casein kinase I isoform delta) inhibits TOP2B [PhosphoSite, SIGNOR; PMID 32015321]
MAPK3 (Mitogen-activated protein kinase 3) acts on TOP2B [HPRD, PhosphoPoint; PMID 9155018]
TDP2 (Tyrosyl-DNA phosphodiesterase 2) inhibits TOP2B [SPIKE; PMID 21030584]
Signalling regulators without a cited paper, each acts on TOP2B: CDK1 [HPRD, PhosphoSite, iPTMnet, phosphoELM]
AR (Androgen receptor) regulates transcription of TOP2B [HTRIdb; PMID 20610535]
hsa-miR-9 targets the mRNA of TOP2B [miRTarBase; PMID 36410793]
hsa-miR-9-3p targets the mRNA of TOP2B [miRTarBase; PMID 36410793]
Small molecules without a cited paper, each acts on TOP2B: 2179, 30323, 31703, 36462 [CancerDrugsDB]
Phosphorylation at Ser1130 by CSNK1D [PhosphoSite]
Phosphorylation at Ser1132 by CSNK1D [SIGNOR; PMID 32015321]
Phosphorylation at Ser1134 by ATM [PhosphoSite]
Phosphorylation at Ser1135 by ATM [SIGNOR; PMID 32015321]
Phosphorylation at Ser1419 by CDK1 [HPRD, PhosphoSite, phosphoELM]
Phosphorylation at Ser1424 by CDK1 [PhosphoSite]
Binding partners, no direction known: CSNK2B [HINT, HPRD, SPIKE; PMID 11710515, 35271311, 16713569]; HDAC1 [HINT, HPRD, Lit-BM-17; PMID 11062478, 11136718]; TOP2A [BioGRID, HINT, HPRD; PMID 8710863, 35271311]; TOP2B [HINT, HPRD; PMID 21778401, 24038465, 28977631, 30082834, 30297860, 38097570, 8626450]; TP53 [HPRD, SPIKE; PMID 10666337, 16713569, 19377505]; UBE2I [HINT, Lit-BM-17; PMID 10862613, 15561718]

Intercellular roles and location: intracellular